SynGO synapse annotation of Lrrc4
Organism: Mus musculus
Type: Gene Ontology causal activity model
Rationale: Immunoparticles for LRRC4 were mostly detected postsynaptically in the vicinity of the postsynaptic density of dendritic spines in SR. 2/1/2018 Pim - LRRC4 is referred to as NGL2 in this paper. - Literal: "Immunoparticles for NGL1 and NGL2 were mostly detected postsynaptically in the vicinity of the postsynaptic density of dendritic spines in SLM and SR, respectively." Note: 'SR' means 'CA1 stratum radiatum' - Based on the known transmembrane topology of the protein, the "integral component of ... membrane" term was chosen.. Experimental description: Materials and Methods Electron microscopy For post-embedding iEM, adult mice were deeply anesthetized.

Annotated activities:
1. activity of Lrrc4 [electron microscopy, immunodetection assay: PMID 25411505]
   occurs in: postsynaptic density membrane (part of Schaffer collateral - CA1 synapse) [PMID 25411505]

2. activity of Lrrc4 [electron microscopy, immunodetection assay: PMID 25411505]
   occurs in: postsynaptic density membrane (part of hippocampal formation) [PMID 25411505]

Gene products: Lrrc4